Pathway: S-adenosyl-L-methionine biosynthesis
Organism: Acidithiobacillus ferrooxidans (strain ATCC 23270 / DSM 14882 / CIP 104768 / NCIMB 8455) (Ferrobacillus ferrooxidans (strain ATCC 23270))

Class: Amino-acid biosynthesis

Sub-pathway: S-adenosyl-L-methionine from L-methionine
Step 1 of 1: S-adenosylmethionine synthase, gene metK (AFE_0532), UniProt B7J551, EC 2.5.1.6
  L-methionine + ATP + H2O = S-adenosyl-L-methionine + phosphate + diphosphate [RHEA:21080]
  Cofactors: Mg(2+), K(+)
  Location: Cytoplasm
  Function: Catalyzes the formation of S-adenosylmethionine (AdoMet) from methionine and ATP. The overall synthetic reaction is composed of two sequential steps, AdoMet formation and the subsequent tripolyphosphate hydrolysis which occurs prior to release of AdoMet from the enzyme.
  Evidence for the pathway: by sequence model
